Organism: Staphylococcus aureus (strain MW2)

Sub-pathway: L-threonine from L-aspartate
Step 4 of 5: Homoserine kinase, gene thrB (MW1217), UniProt Q8NWV8, EC 2.7.1.39
  L-homoserine + ATP = O-phospho-L-homoserine + ADP + H(+) [RHEA:13985]
  Location: Cytoplasm
  Function: Catalyzes the ATP-dependent phosphorylation of L-homoserine to L-homoserine phosphate.
  Evidence for the pathway: by sequence model

Pathway: L-threonine biosynthesis (amino-acid biosynthesis) in Staphylococcus aureus (strain MW2).
